Type: protein
Organism: Homo sapiens

Targets:
[this protein] up-regulates the activity of MAP3K1 by binding. PMID 17761173
[this protein] up-regulates the activity of MAPK8 by binding. PMID 17761173

Regulator: GRIPAP1
Identifier: Q4V328
Protein name: GRIP1-associated protein 1